Finding a New Regulator of the Blood Coagulation Cascade♦
Finding a New Regulator of the Blood Coagulation Cascade♦. J Biol Chem. 2012 Nov 16;287(47):39303-39303. PMC3501016, F1

Representation of PAK1 regulation of TF and TFPI.

Automatic matches of the figure's words to Homo sapiens gene names (unchecked): PAK1, TF, TFPI
